Complex: SCF E3 ubiquitin ligase complex, FBXW11 variant
Organism: Homo sapiens
Complex Portal accession: CPX-7821
Also called: SCF-BTRCP2 complex; CRL1-BTRCP2 complex; SCF E3 ubiquitin ligase complex, FBXW11 variant; SCF-FBXW11 complex; CRL1-FBXW11 complex
Assembly: Heterotetramer

E3 ubiquitin ligase which catalyzes the transfer of ubiquitin from an E2 enzyme to a substrate bound to a substrate receptor by promoting the formation of an isopeptide bond between the Ub carboxy-terminus and specific lysine side chains on the substrate. SCF-FBXW11 target proteins include phosphorylated CTNNB1 (P35222) thus participating in the regulation of Wnt signaling, and phosphorylated NFKBIA (P25963), degradation of which frees the associated NFKB1 (P19838) to translocate into the nucleus and to activate transcription.

Properties: The cullin protein (CUL1) acts as an assembly factor that provides a scaffold for assembly of a RING box-domain protein (RBX1), the adaptor protein (SKP1) and a substrate receptor. CUL1 consists of an N-terminal helical region that adopts a long stalk-like structure and binds the SKP1-F box protein, and a C-terminal globular domain that binds RBX1. CUL1 binds the SKP1-F box protein complex through the N-terminal portion of its first cullin repeat interacting with both SKP1 and the F-box motif. The FBXW11 protein may be present as a dimer.

Gene Ontology: SCF ubiquitin ligase complex (GO:0019005); SCF-dependent proteasomal ubiquitin-dependent protein catabolic process (GO:0031146); ubiquitin binding (GO:0043130); ubiquitin protein ligase activity (GO:0061630)

Components:
- RBX1 (E3 ubiquitin-protein ligase RBX1, UniProt P62877), 1 copy
- SKP1 (S-phase kinase-associated protein 1, UniProt P63208), 1 copy
- CUL1 (Cullin-1, UniProt Q13616), 1 copy
- FBXW11 (F-box/WD repeat-containing protein 11, UniProt Q9UKB1), 1 copy

EC: 2.3.2.27
PDB structures: 1LDJ
Evidence: biological system reconstruction evidence based on inference from background scientific knowledge used in manual assertion (ECO:0005547)
References: PMID 15520277, PMID 20498703, PMID 10097128, PMID 35273593